A lipid-related gene of Rattus norvegicus (LIPID MAPS Proteome Database).

EC Number: 1.18.1.6
Summary: component of electron transfer system for mitochondrial cytochromes P-450; mediates production of steroid hormones and bile acids; activates vitamin D3 in the steroidogenic tissues, liver and kidney [RGD, Feb 2006]
Catalytic Activity: 2 reduced adrenodoxin + NADP(+) = 2 oxidized adrenodoxin + NADPH.
Cofactor: Name=FAD; Xref=ChEBI:CHEBI:57692;
Function: Serves as the first electron transfer protein in all the mitochondrial P450 systems. Including cholesterol side chain cleavage in all steroidogenic tissues, steroid 11-beta hydroxylation in the adrenal cortex, 25-OH-vitamin D3-24 hydroxylation in the kidney, and sterol C-27 hydroxylation in the liver.
Pathway: Steroid metabolism; cholesterol metabolism.
Similarity: Belongs to the ferredoxin--NADP reductase type 1 family
Subcellular Location: Mitochondrion matrix.
Subunit: Monomer. Interacts directly with FDX1
BioCyc pathways: 1,25-dihydroxyvitamin D3 biosynthesis; bile acid biosynthesis, neutral pathway
Reactome pathways: Electron transport from NADPH to Ferredoxin; Metabolism; Mitochondrial iron-sulfur cluster biogenesis
GO function: NADPH binding (IDA); NADPH-adrenodoxin reductase activity (IDA)
GO process: NADPH oxidation (IDA); cholesterol metabolic process (IEA)
GO component: mitochondrial inner membrane (IEA); mitochondrion (IDA)
Domains: Adrenodoxin-NADP+ reductase; NAD(P)-binding domain

The entry described above is Fdxr, ferredoxin reductase (Rattus norvegicus).